hexabrominated diphenyl ether 153
Mus musculus, Comparative Toxicogenomics Database, MeSH C517828

Interactions in context:
- hexabrominated diphenyl ether 153 inhibits the reaction [Tetrachlorodibenzodioxin results in increased activity of AHR protein] (PMID 16601081)
- hexabrominated diphenyl ether 153 inhibits the reaction [Tetrachlorodibenzodioxin results in increased activity of CYP1A1 protein] (PMID 16601081)
- SLCO1A4 protein results in increased uptake of hexabrominated diphenyl ether 153 (PMID 21884716)
- SLCO1B2 protein results in increased uptake of hexabrominated diphenyl ether 153 (PMID 21884716)
- SLCO2B1 protein results in increased uptake of hexabrominated diphenyl ether 153 (PMID 21884716)
